Participants:
- beta-nicotinamide D-riboside [N-ribosylnicotinamide] (inside): CHEBI:15927; formula C11H15N2O5, charge 1; SMILES NC(=O)c1ccc[n+]([C@@H]2O[C@H](CO)[C@@H](O)[C@H]2O)c1
- beta-nicotinamide D-riboside [N-ribosylnicotinamide] (outside): CHEBI:15927; formula C11H15N2O5, charge 1; SMILES NC(=O)c1ccc[n+]([C@@H]2O[C@H](CO)[C@@H](O)[C@H]2O)c1
Reaction SMILES (left to right): NC(=O)C1=C[N+]([C@@H]2O[C@H](CO)[C@@H](O)[C@H]2O)=CC=C1>>NC(=O)C1=C[N+]([C@@H]2O[C@H](CO)[C@@H](O)[C@H]2O)=CC=C1
Status: approved, transport across a membrane, chemically balanced.

Literature: PMID:15968063, PMID:25291599

These participants make up RHEA:33163: beta-nicotinamide D-riboside(in) = beta-nicotinamide D-riboside(out)
Cross-references: EcoCyc TRANS-RXN0-481; MetaCyc TRANS-RXN0-481
